Left side:
- resolvin E1 [resolvin E1(1−)]: CHEBI:91000; formula C20H29O5, charge -1; SMILES CC[C@@H](O)/C=C/C=C\C[C@@H](O)/C=C/C=C/C=C\[C@@H](O)CCCC(=O)[O-]
- NAD(+) [NAD(1−)]: CHEBI:57540; formula C21H26N7O14P2, charge -1; SMILES NC(=O)c1ccc[n+]([C@@H]2O[C@H](COP(=O)([O-])OP(=O)([O-])OC[C@H]3O[C@@H](n4cnc5c(N)ncnc54)[C@H](O)[C@@H]3O)[C@@H](O)[C@H]2O)c1
Right side:
- 18-oxo-resolvin E1 [18-oxoresolvin E1(1−)]: CHEBI:91001; formula C20H27O5, charge -1; SMILES CCC(=O)/C=C/C=C\C[C@@H](O)/C=C/C=C/C=C\[C@@H](O)CCCC(=O)[O-]
- NADH [NADH(2−)]: CHEBI:57945; formula C21H27N7O14P2, charge -2; SMILES NC(=O)C1=CN([C@@H]2O[C@H](COP(=O)([O-])OP(=O)([O-])OC[C@H]3O[C@@H](n4cnc5c(N)ncnc54)[C@H](O)[C@@H]3O)[C@@H](O)[C@H]2O)C=CC1
- H(+) [hydron]: CHEBI:15378; formula H, charge 1; SMILES [H+]
Reaction SMILES (left to right): CC[C@@H](O)/C=C/C=C\C[C@@H](O)/C=C/C=C/C=C\[C@@H](O)CCCC(=O)[O-].NC(=O)C1=CC=C[N+]([C@@H]2O[C@H](COP(=O)([O-])OP(=O)([O-])OC[C@H]3O[C@@H](N4C=NC5=C4N=CN=C5N)[C@H](O)[C@@H]3O)[C@@H](O)[C@H]2O)=C1>>CCC(=O)/C=C/C=C\C[C@@H](O)/C=C/C=C/C=C\[C@@H](O)CCCC(=O)[O-].NC(=O)C1=CN([C@@H]2O[C@H](COP(=O)([O-])OP(=O)([O-])OC[C@H]3O[C@@H](N4C=NC5=C4N=CN=C5N)[C@H](O)[C@@H]3O)[C@@H](O)[C@H]2O)C=CC1.[H+]
Status: approved, chemically balanced.

Enzymes curated in Swiss-Prot (6 proteins, 6 organisms):
- Homo sapiens (Human): HPGD, 15-hydroxyprostaglandin dehydrogenase [NAD(+)] (P15428; physiological direction left-to-right; experimental; PMID:16757471)
- Bos taurus (Bovine): HPGD, 15-hydroxyprostaglandin dehydrogenase [NAD(+)] (Q3T0C2; physiological direction left-to-right; by similarity)
- Cavia porcellus (Guinea pig): HPGD, 15-hydroxyprostaglandin dehydrogenase [NAD(+)] (P70684; physiological direction left-to-right; by similarity)
- Macaca fascicularis (Crab-eating macaque) (Cynomolgus monkey): HPGD, 15-hydroxyprostaglandin dehydrogenase [NAD(+)] (Q8MJY8; physiological direction left-to-right; by similarity)
- Mus musculus (Mouse): Hpgd, 15-hydroxyprostaglandin dehydrogenase [NAD(+)] (Q8VCC1; physiological direction left-to-right; by similarity)
- Rattus norvegicus (Rat): Hpgd, 15-hydroxyprostaglandin dehydrogenase [NAD(+)] (O08699; physiological direction left-to-right; by similarity)

Literature: PMID:16757471

These participants make up RHEA:49244: resolvin E1 + NAD(+) = 18-oxo-resolvin E1 + NADH + H(+)
